IMP biosynthesis via de novo pathway in Listeria monocytogenes serovar 1/2a (strain ATCC BAA-679 / EGD-e)

Class: Purine metabolism

Sub-pathway: 5-amino-1-(5-phospho-D-ribosyl)imidazole from N(2)-formyl-N(1)-(5-phospho-D-ribosyl)glycinamide
Step 1 of 2: Phosphoribosylformylglycinamidine synthase subunit PurL, gene purL (lmo1769), UniProt Q8Y6C1, EC 6.3.5.3
  N(2)-formyl-N(1)-(5-phospho-beta-D-ribosyl)glycinamide + L-glutamine + ATP + H2O = 2-formamido-N(1)-(5-O-phospho-beta-D-ribosyl)acetamidine + L-glutamate + ADP + phosphate + H(+) [RHEA:17129]
  Location: Cytoplasm
  Evidence for the pathway: by sequence model
Step 1 of 2: Phosphoribosylformylglycinamidine synthase subunit PurQ, gene purQ (lmo1770), UniProt Q8Y6C0, EC 6.3.5.3, 3.5.1.2
  N(2)-formyl-N(1)-(5-phospho-beta-D-ribosyl)glycinamide + L-glutamine + ATP + H2O = 2-formamido-N(1)-(5-O-phospho-beta-D-ribosyl)acetamidine + L-glutamate + ADP + phosphate + H(+) [RHEA:17129]
  L-glutamine + H2O = L-glutamate + NH4(+) [RHEA:15889]
  Location: Cytoplasm
  Function: Part of the phosphoribosylformylglycinamidine synthase complex involved in the purines biosynthetic pathway. Catalyzes the ATP-dependent conversion of formylglycinamide ribonucleotide (FGAR) and glutamine to yield formylglycinamidine ribonucleotide (FGAM) and glutamate. The FGAM synthase complex is composed of three subunits. PurQ produces an ammonia molecule by converting glutamine to glutamate. PurL transfers the ammonia molecule to FGAR to form FGAM in an ATP-dependent manner. PurS interacts with PurQ and PurL and is thought to assist in the transfer of the ammonia molecule from PurQ to PurL.
  Evidence for the pathway: by sequence model
Step 2 of 2: Phosphoribosylformylglycinamidine cyclo-ligase, gene purM (lmo1767), UniProt Q8Y6C3, EC 6.3.3.1
  2-formamido-N(1)-(5-O-phospho-beta-D-ribosyl)acetamidine + ATP = 5-amino-1-(5-phospho-beta-D-ribosyl)imidazole + ADP + phosphate + H(+) [RHEA:23032]
  Location: Cytoplasm
  Evidence for the pathway: by sequence model

Sub-pathway: 5-amino-1-(5-phospho-D-ribosyl)imidazole-4-carboxamide from 5-amino-1-(5-phospho-D-ribosyl)imidazole-4-carboxylate
Step 1 of 2: Phosphoribosylaminoimidazole-succinocarboxamide synthase, gene purC (lmo1772), UniProt Q8Y6B9, EC 6.3.2.6
  5-amino-1-(5-phospho-D-ribosyl)imidazole-4-carboxylate + L-aspartate + ATP = (2S)-2-[5-amino-1-(5-phospho-beta-D-ribosyl)imidazole-4-carboxamido]succinate + ADP + phosphate + 2 H(+) [RHEA:22628]
  Evidence for the pathway: by sequence model

Sub-pathway: 5-formamido-1-(5-phospho-D-ribosyl)imidazole-4-carboxamide from 5-amino-1-(5-phospho-D-ribosyl)imidazole-4-carboxamide (10-formyl THF route)
Step 1 of 1: Bifunctional purine biosynthesis protein PurH, gene purH (lmo1765), UniProt Q8Y6C5, EC 2.1.2.3, 3.5.4.10
  (6R)-10-formyltetrahydrofolate + 5-amino-1-(5-phospho-beta-D-ribosyl)imidazole-4-carboxamide = 5-formamido-1-(5-phospho-D-ribosyl)imidazole-4-carboxamide + (6S)-5,6,7,8-tetrahydrofolate [RHEA:22192]
  IMP + H2O = 5-formamido-1-(5-phospho-D-ribosyl)imidazole-4-carboxamide [RHEA:18445]
  Evidence for the pathway: by sequence model

Sub-pathway: IMP from 5-formamido-1-(5-phospho-D-ribosyl)imidazole-4-carboxamide
Step 1 of 1: Bifunctional purine biosynthesis protein PurH, gene purH (lmo1765), UniProt Q8Y6C5, EC 2.1.2.3, 3.5.4.10
  (6R)-10-formyltetrahydrofolate + 5-amino-1-(5-phospho-beta-D-ribosyl)imidazole-4-carboxamide = 5-formamido-1-(5-phospho-D-ribosyl)imidazole-4-carboxamide + (6S)-5,6,7,8-tetrahydrofolate [RHEA:22192]
  IMP + H2O = 5-formamido-1-(5-phospho-D-ribosyl)imidazole-4-carboxamide [RHEA:18445]
  Evidence for the pathway: by sequence model

Sub-pathway: N(1)-(5-phospho-D-ribosyl)glycinamide from 5-phospho-alpha-D-ribose 1-diphosphate
Step 2 of 2: Phosphoribosylamine--glycine ligase, gene purD (lmo1764), UniProt Q8Y6C6, EC 6.3.4.13
  5-phospho-beta-D-ribosylamine + glycine + ATP = N(1)-(5-phospho-beta-D-ribosyl)glycinamide + ADP + phosphate + H(+) [RHEA:17453]
  Cofactors: Mg(2+), Mn(2+)
  Evidence for the pathway: by sequence model
